L-isoleucine biosynthesis in Burkholderia thailandensis (strain ATCC 700388 / DSM 13276 / CCUG 48851 / CIP 106301 / E264)

Class: Amino-acid biosynthesis

Sub-pathway: L-isoleucine from 2-oxobutanoate
Step 2 of 4: Ketol-acid reductoisomerase (NADP(+)), gene ilvC (BTH_I1047), UniProt Q2SZP8, EC 1.1.1.86
  (2R)-2,3-dihydroxy-3-methylbutanoate + NADP(+) = (2S)-2-acetolactate + NADPH + H(+) [RHEA:22068]
  (2R,3R)-2,3-dihydroxy-3-methylpentanoate + NADP(+) = (S)-2-ethyl-2-hydroxy-3-oxobutanoate + NADPH + H(+) [RHEA:13493]
  Cofactors: Mg(2+)
  Evidence for the pathway: by sequence model
Step 3 of 4: Dihydroxy-acid dehydratase, gene ilvD (BTH_I0827), UniProt Q2T0B6, EC 4.2.1.9
  (2R)-2,3-dihydroxy-3-methylbutanoate => 3-methyl-2-oxobutanoate + H2O [RHEA:24809]
  (2R,3R)-2,3-dihydroxy-3-methylpentanoate => (S)-3-methyl-2-oxopentanoate + H2O [RHEA:27694]
  Cofactors: [2Fe-2S] cluster, Mg(2+)
  Function: Functions in the biosynthesis of branched-chain amino acids. Catalyzes the dehydration of (2R,3R)-2,3-dihydroxy-3-methylpentanoate (2,3-dihydroxy-3-methylvalerate) into 2-oxo-3-methylpentanoate (2-oxo-3-methylvalerate) and of (2R)-2,3-dihydroxy-3-methylbutanoate (2,3-dihydroxyisovalerate) into 2-oxo-3-methylbutanoate (2-oxoisovalerate), the penultimate precursor to L-isoleucine and L-valine, respectively.
  Evidence for the pathway: by sequence model
